 (BioModels MODEL2408040003): *Pteridine metabolism
Organism: an unnamed organism
6 reactions and 5 genes.

reaction | equation | compartment | EC | gene rule | PMID
pteridine reductase | 2 H + 2 Nicotinamide adenine dinucleotide phosphate reduced + biopterin ⇌ 2 NADP+ + Tetrahydrobiopterin | cytosol | 1.5.1.33 | LdBPK_230310 | -
phenylalanine 4-monooxygenase or phenylalanine hydroxylase | O2 + L_Phenylalanine + Tetrahydrobiopterin → H2O + L_Tyrosine + 4a_hydroxytetrahydrobiopterin | cytosol | 1.14.16.1 | LdBPK_281390 | -
pterin-4-carbinolamine dehydratase | 4a_hydroxytetrahydrobiopterin ⇌ H2O + 6 7 Dihydrobiopterin | cytosol | 4.2.1.96 | LdBPK_110220 or LdBPK_100270 | -
pteridine reductase | H + Nicotinamide adenine dinucleotide phosphate reduced + 6 7 Dihydrobiopterin → NADP+ + Tetrahydrobiopterin | cytosol | 1.5.1.33 | LdBPK_230310 | -
phenylalanine 4-monooxygenase or phenylalanine hydroxylase | O2 + L_Phenylalanine + Tetrahydrobiopterin → H2O + L_Tyrosine + 6 7 Dihydrobiopterin | cytosol | 1.14.16.1 | LdBPK_281390 | -
NADH:6,7-dihydropteridine oxidoreductase or quinonoid dihydropteridine reductase | H + Nicotinamide adenine dinucleotide reduced + 6 7 Dihydrobiopterin → NAD+ + Tetrahydrobiopterin | cytosol | 1.5.1.34 | LdBPK_044270 | -